Ortholog: 20S proteasome subunit beta 11
KEGG ortholog K11598
Symbol: PSMB11
EC: 3.4.25.1

Pathways:
  Proteasome (map03050)

Functional classification:
  KEGG Orthology (KO) > Brite Hierarchies > Protein families: genetic information processing > Proteasome
  Enzymes > 3. Hydrolases > 3.4  Acting on peptide bonds (peptidases) > 3.4.25  Threonine endopeptidases > 3.4.25.1  proteasome endopeptidase complex
  Proteasome > Eukaryotic proteasome > Core particles (20S proteasome) > beta type subunits

Genes in model organisms:
  Homo sapiens (human): PSMB11
  Mus musculus (house mouse): Psmb11
  Rattus norvegicus (rat): Psmb11
  Danio rerio (zebrafish): psmb11b, psmb11a

References:
  Murata S et al. Regulation of CD8+ T cell development by thymus-specific proteasomes. Science 316:1349-53 (2007) doi:10.1126/science.1141915
